Target: PRB4
Organism: Homo sapiens
Identifier: P10163
Protein name: Basic salivary proline-rich protein 4

Regulation collected from pathway and interaction resources:
- NSD1 (Histone-lysine N-methyltransferase, H3 lysine-36 specific) induces transcription of PRB4 [SIGNOR; PMID 29156722]

Intercellular roles and location: ecm, extracellular, secreted